MNXR174594: Mg2+-ATPase

Reaction: H(+) (MNXM1) [side 1] + 1-(9Z,12Z-octadecadienoyl)-2-(9Z,12Z,15Z-octadecatrienoyl)-sn-glycero-3-phospho-1D-myo-inositol (MNXM32571) [side 2] + ADP (MNXM40333) [side 1] + phosphate (MNXM9) [side 1] = 1-(9Z,12Z-octadecadienoyl)-2-(9Z,12Z,15Z-octadecatrienoyl)-sn-glycero-3-phospho-1D-myo-inositol (MNXM32571) [side 1] + ATP (MNXM3) [side 1] + H2O (WATER) [side 1]
Mass and charge balanced. Transport between compartments.
EC numbers: 3.6.3.1 (Transferred entry: 7.6.2.1)

The same reaction in each source database:
- ModelSEED rxn18267 (Mg2+-ATPase; 3.6.3.1-RXN.ce.metaexp.CPD-8330_CPD-8330; ATP phosphohydrolase (phospholipid-flipping); aminophospholipid-transporting ATPase; flippase; phospholipid-translocating ATPase): H2O [inside] + ATP [inside] + 1-(9Z,12Z-octadecadienoyl)-2-(9Z,12Z,15Z-octadecatrienoyl)-sn-glycero-3-phospho-(1'-myo-inositol) [inside] = ADP [inside] + Phosphate [inside] + H+ [inside] + 1-(9Z,12Z-octadecadienoyl)-2-(9Z,12Z,15Z-octadecatrienoyl)-sn-glycero-3-phospho-(1'-myo-inositol) [outside]
